Ap1s1 (MGI:MGI:1098244)
GO-CAM causal activity model. Organism: Mus musculus.

Annotated activities:
- Ap1s1 acts causally upstream of or within retrograde transport, endosome to Golgi [mutant phenotype: PMID 24928897]
- Ap1s1 acts causally upstream of or within vesicle-mediated transport [author statement supported by traceable reference: PMID 9714600]
Other statements:
- Ap1s1 (located in terminal bouton (part of hippocampus)) [direct assay: PMID 20203623]